Organism: Escherichia coli (strain K12 / DH10B)

Member: o-succinylbenzoate synthase, gene menC (ECDH10B_2422), UniProt B1X8X5, EC 4.2.1.113
  (1R,6R)-6-hydroxy-2-succinyl-cyclohexa-2,4-diene-1-carboxylate = 2-succinylbenzoate + H2O [RHEA:10196]
  Cofactors: a divalent metal cation
  Function: Converts 2-succinyl-6-hydroxy-2,4-cyclohexadiene-1-carboxylate (SHCHC) to 2-succinylbenzoate (OSB).
  Evidence for the pathway: by sequence model
Member: 2-succinyl-5-enolpyruvyl-6-hydroxy-3-cyclohexene-1-carboxylate synthase, gene menD (ECDH10B_2425), UniProt B1X8X8, EC 2.2.1.9
  isochorismate + 2-oxoglutarate + H(+) = 5-enolpyruvoyl-6-hydroxy-2-succinyl-cyclohex-3-ene-1-carboxylate + CO2 [RHEA:25593]
  Cofactors: Mg(2+), Mn(2+), thiamine diphosphate
  Evidence for the pathway: by sequence model
Member: 2-succinyl-6-hydroxy-2,4-cyclohexadiene-1-carboxylate synthase, gene menH (ECDH10B_2424), UniProt B1X8X7, EC 4.2.99.20
  5-enolpyruvoyl-6-hydroxy-2-succinyl-cyclohex-3-ene-1-carboxylate = (1R,6R)-6-hydroxy-2-succinyl-cyclohexa-2,4-diene-1-carboxylate + pyruvate [RHEA:25597]
  Evidence for the pathway: by sequence model

Sub-pathway: menaquinol from 1,4-dihydroxy-2-naphthoate
Step 2 of 2: Ubiquinone/menaquinone biosynthesis C-methyltransferase UbiE, gene ubiE (ECDH10B_4024), UniProt B1XAJ7, EC 2.1.1.163, 2.1.1.201
  a 2-demethylmenaquinol + S-adenosyl-L-methionine = a menaquinol + S-adenosyl-L-homocysteine + H(+) [RHEA:42640]
  a 2-methoxy-6-(all-trans-polyprenyl)benzene-1,4-diol + S-adenosyl-L-methionine = a 5-methoxy-2-methyl-3-(all-trans-polyprenyl)benzene-1,4-diol + S-adenosyl-L-homocysteine + H(+) [RHEA:28286]
  Function: Methyltransferase required for the conversion of demethylmenaquinol (DMKH2) to menaquinol (MKH2) and the conversion of 2-polyprenyl-6-methoxy-1,4-benzoquinol (DDMQH2) to 2-polyprenyl-3-methyl-6-methoxy-1,4-benzoquinol (DMQH2).
  Evidence for the pathway: by sequence model

Pathway: menaquinone biosynthesis (quinol/quinone metabolism) in Escherichia coli (strain K12 / DH10B).
